Possible Homo sapiens genes, matched automatically to the figure's text: PAEP

Caption: Metabolic pathway highlighting significant changes in the endosperm of line E15 compared to wild-type seeds. Significant changes are shown as gradients of red (higher levels in E15), blue (lower levels in E15), and green (detected only in E15). Metabolites with the same abundance in both genotypes are shown in gray and those undetected in either genotype are shown in white. The average of six technical replicates was used for all calculations. N.C., not confirmed.
Paper: Inactivation of rice starch branching enzyme IIb triggers broad and unexpected changes in metabolism by transcriptional reprogramming. Can Baysal, et al. Proc Natl Acad Sci U S A. 2020 Oct 20;117(42):26503-26512. PMC7584904, F5
Pathway figure: Metabolic pathway highlighting significant changes in the endosperm of line E15 compared to wild-type seeds
